EC 1.14.19.74: (+)-piperitol/(+)-sesamin synthase

Other names: CYP81Q1; CYP81Q2; piperitol synthase; sesamin synthase
Class: Oxidoreductases (EC 1.-.-.-) > Acting on paired donors, with incorporation or reduction of molecular oxygen. The oxygen incorporated need not be derived from O2 (EC 1.14.-.-) > With oxidation of a pair of donors resulting in the reduction of molecular oxygen to two molecules of water (EC 1.14.19.-)
Reaction catalysed:
- (+)-pinoresinol + reduced [NADPH--hemoprotein reductase] + O2 = (+)-piperitol + oxidized [NADPH--hemoprotein reductase] + 2 H2O + H(+)
- (+)-piperitol + reduced [NADPH--hemoprotein reductase] + O2 = (+)-sesamin + oxidized [NADPH--hemoprotein reductase] + 2 H2O + H(+)
Rhea reactions: (+)-pinoresinol + reduced [NADPH--hemoprotein reductase] + O2 = (+)-piperitol + oxidized [NADPH--hemoprotein reductase] + 2 H2O + H(+) (RHEA:56776); (+)-piperitol + reduced [NADPH--hemoprotein reductase] + O2 = (+)-sesamin + oxidized [NADPH--hemoprotein reductase] + 2 H2O + H(+) (RHEA:56780)
Comments:
- A cytochrome P450 (heme-thiolate) protein.
- Isolated from Sesamum indicum (sesame) and S. radiatum (black sesame).
Cofactors recorded on its proteins: heme (2)

Swiss-Prot proteins (2 in 2 organisms):
- Sesamum indicum (Oriental sesame) (Sesamum orientale): CYP81Q1 (Q33DY0)
- Sesamum radiatum (Black benniseed): CYP81Q2 (Q33DX9)
